a 5,6-dihydrouridine in mRNA (cpd43225) in ModelSEED biochemistry

Consumed in:
- NAD + a 5,6-dihydrouridine in mRNA <=> NADH + H+ + a uridine in mRNA (rxn56799)
- NADP + a 5,6-dihydrouridine in mRNA <=> NADPH + H+ + a uridine in mRNA (rxn56800)